Ankrah2021 - Genome scale metabolic model of Drosophila gut microbe Acetobacter fabarum (BioModels MODEL2002040002): Transport, Inner Membrane
Organism: Acetobacter fabarum
1 reaction and 1 gene.

reaction | equation | compartment | EC | gene rule | PMID
K2L4Aabcpp: KDO(2)-lipid IV A transport via ABC system (periplasm) | ATP [cytoplasm] + H2O [cytoplasm] + KDO(2)-lipid IV(A) [cytoplasm] -> ADP [cytoplasm] + H+ [cytoplasm] + KDO(2)-lipid IV(A) [periplasm] + Phosphate [cytoplasm] | several | - | HK20_08640 | -